Protein lipoylation via endogenous pathway in Bacillus pumilus (strain SAFR-032)

Class: Protein modification

Sub-pathway: protein N(6)-(lipoyl)lysine from octanoyl-[acyl-carrier-protein]
Member: Lipoyl synthase, gene lipA (BPUM_2896), UniProt A8FH34, EC 2.8.1.8
  [[Fe-S] cluster scaffold protein carrying a second [4Fe-4S](2+) cluster] + N(6)-octanoyl-L-lysyl-[protein] + 2 oxidized [2Fe-2S]-[ferredoxin] + 2 S-adenosyl-L-methionine + 4 H(+) = [[Fe-S] cluster scaffold protein] + N(6)-[(R)-dihydrolipoyl]-L-lysyl-[protein] + 4 Fe(3+) + 2 hydrogen sulfide + 2 5'-deoxyadenosine + 2 L-methionine + 2 reduced [2Fe-2S]-[ferredoxin] [RHEA:16585]
  Cofactors: [4Fe-4S] cluster
  Location: Cytoplasm
  Function: Catalyzes the radical-mediated insertion of two sulfur atoms into the C-6 and C-8 positions of the octanoyl moiety bound to the lipoyl domains of lipoate-dependent enzymes, thereby converting the octanoylated domains into lipoylated derivatives.
  Evidence for the pathway: by sequence model
